Pathway figure: Analogue 3 also showed potent antiproliferative activity against the highly invasive non-small-cell lung cancer cell line CL1-5 with an ED50 value of 0.11 μM
Paper: PMC3064560
Possible Homo sapiens genes, matched automatically to the figure's text: CSE1L, CDK1, RCC1, ZW10, RAN, TPX2
